MNXR203084: reaction in the MetaNetX namespace

Reaction: 2-oxoglutarate (MNXM1368744) + L-homoarginine (MNXM56604) + O2 (MNXM735438) = CO2 (MNXM13) + 6-hydroxy-L-homoarginine (MNXM1411595) + succinate (MNXM25)
Mass and charge balanced.

The same reaction in each source database:
- Rhea 79839: L-homoarginine + 2-oxoglutarate + O2 = 6-hydroxy-L-homoarginine + succinate + CO2
